Pathway figure: HSPB5 pathways present in skeletal and cardiac muscle tissue
Paper: The role of αB-crystallin in skeletal and cardiac muscle tissues. Ivan Dimauro, et al. Cell Stress Chaperones. 2018 Jul;23(4):491-505. PMC6045558, F2

Caption: Schematic representation of HSPB5 pathways present in skeletal and cardiac muscle tissue. Several stimuli such as heat shock, reactive oxygen species, ischemia, and osmotic and reticulum endoplasmic stress, lead to sustained activation of pathways, especially p38MAPK-MAPKAPK2, which result in progressive phosphorylation of HSPB5 at serine 59. HSPB5 is proposed to function at different levels of interrelated cellular pathways. HSPB5 can interfere with the mitochondrial pathway of apoptosis at various steps. In particular, it interacts with Bax and Bcl2 inhibiting their translocation into mitochondria, as well as with cytochrome-c preventing cytochrome-c-mediated interaction of Apaf-1 with procaspase-9 to form apoptosome. HSPB5 suppresses apoptosis also by binding to the pro-caspase 12 and pro-caspase-3 and preventing its maturation into the proteolytically active enzyme. HSPB5 interacts with IKKβ and enhances its kinase activity, which leads to phosphorylation and subsequent degradation of IκBα, a negative regulator of NFκB, facilitating the nuclear translocation of the transcription factor. Moreover, in unfavorable conditions such as redox unbalance and reticulum endoplasmic stress, a series of pathways are activated to induce the transcriptional activation of HSPB5 as well as its interaction with actin filaments. HSPB5 participates to homeostasis of skeletal muscle via modulation of Ago2, a potent endonuclease belonging to the central core of RISC complex, as well as at post-translational level; it controls all steps of the protein life cycle such as folding, aggregation, refolding, and degradation. Black lines indicate activation; red lines indicate inhibition; dash lines represent the translocation into the nucleus. Ago2, argonaute 2, RISC catalytic component; AP1, AP-1 promoter site; ARE, AU-rich elements; ATF6, activating transcription factor 6; Bax, Bcl-2-associated X protein; Bcl2, B-cell lymphoma 2; Bip/GRP78, binding immunoglobulin protein; HSPB5, αB-crystallin; CytC, cytochrome c; c-jun, Jun proto-oncogene, AP-1 transcription factor subunit; IRE1, endoplasmic reticulum to nucleus signaling 1; IKKB, inhibitor of nuclear factor kappa-B kinase subunit beta; IκBα, NF-kappa-B inhibitor alpha; Keap-1, Kelch-like ECH-associated protein 1; MEKK3, mitogen-activated protein kinase kinase kinase 3; MEKK6, mitogen-activated protein kinase kinase kinase 6; Nrf-2, nuclear factor, erythroid 2 like 2; p38MAPK, mitogen-activated protein kinase; MAPKAPK2, MAP kinase-activated protein kinase 2; NFκB, nuclear factor kappa B; RISC complex, RNA-induced silencing complex; XBP1, X-box binding protein 1; UPR, unfolded protein response
